Measured equilibrium constants and enthalpies of enzyme-catalysed reactions
(R)-glycerate(aq) + NAD(aq) = 2-hydroxy-3-oxopropanoate(aq) + NADH(aq)
  Kohn L.D.; J. Biol. Chem.; 243 4426 (1968). Method: spectrophotometry. Buffer: {Tris (0.2 mol dm-3) + HCl} and phosphate (0.15 mol dm-3).
  - K' 5.3E-05, T 298.15 K, pH 7.5, rating C
(R)-glycerate(aq) + NAD(aq) = 2-hydroxy-3-oxopropanoate(aq) + NADH(aq)
  Gotto A.M.; Kornberg H.L.; Biochem. J.; 81 273 (1961). Method: spectrophotometry. Buffer: potassium phosphate (0.10 mol dm-3).
  - K' 1.9E-06, T 296.15 K, pH 7.49, rating B
  - K' 1.6E-05, T 296.15 K, pH 8.49, rating B

Thermodynamics of the reactions of 2-hydroxy-3-oxopropionate reductase (EC 1.1.1.60), NIST TECRDB.